Caption: Biosynthesis pathway for viniferin.
Paper: Chemistry, Biosynthesis and Pharmacology of Viniferin: Potential Resveratrol-Derived Molecules for New Drug Discovery, Development and Therapy. Shivkanya Fuloria, et al. Molecules. 2022 Aug;27(16):5072. PMC9414909, SF1
Pathway figure: Chemistry, Biosynthesis and Pharmacology of Viniferin: Potential Resveratrol-Derived Molecules for New Drug Discovery, Development and Therapy
